L-tryptophan degradation via kynurenine pathway in Aedes aegypti (Yellowfever mosquito) (Culex aegypti)

Class: Amino-acid degradation

Sub-pathway: L-kynurenine from L-tryptophan
Step 1 of 2: Tryptophan 2,3-dioxygenase, gene AAEL000428, UniProt Q17P71, EC 1.13.11.11
  L-tryptophan + O2 = N-formyl-L-kynurenine [RHEA:24536] PMID:17212352
  Cofactors: heme
  Regulation: Stimulated by low concentrations of hydrogen peroxide (5 uM), ascorbate (0.1-0.3 mM), and sodium hydrosulfite (0.1 mM). Inhibited by high concentrations of hydrogen peroxide (0.1 mM), ascorbate (10 mM), and sodium hydrosulfite (1 mM).
  Evidence for the pathway: by sequence model
